Organism: Pseudomonas aeruginosa PAO1
Location: Unknown
Specific function: protein binding

Protein: conserved hypothetical protein (PA4612); also called ankB